Curated chemical-gene interactions, Comparative Toxicogenomics Database
Organism: Rattus norvegicus

The compound results in increased expression of mRNA:
- Apoa4, Fdft1, Hadhb, Hhex, Pax8 (PMID 22071372)
- Acot1, Cyp4a1 (PMID 19407336)

The compound binds to protein:
- Alb (PMID 38518100)
- Pparg (PMID 35752307)

The compound results in decreased expression of mRNA:
- Hadha (PMID 22071372)

Interactions in context:
- the compound inhibits the reaction [SLC22A6 protein results in increased import of p-Aminohippuric Acid] (PMID 19915082)
- the compound inhibits the reaction [SLCO1A1 protein results in increased uptake of estrone sulfate] (PMID 19616083)

Compound: perfluorohexanoic acid (MeSH C479228)
